trehalose degradation III

Source: MetaCyc pathway diagram

Identifier: PWY-2721

Processes:
1. α,α-trehalose 6-phosphate + phosphate <=> β-D-glucopyranose 1-phosphate + β-D-glucose 6-phosphate
   catalysed by: trehalose-6-phosphate phosphorylase
2. β-D-glucose 6-phosphate <=> β-D-glucopyranose 1-phosphate
   catalysed by: Py04_1503; β-phosphoglucomutase (needs or is activated by glucose-1,6-bisphosphate, Co2+, Mn2+, Mg2+) (inhibited by Ca2+, fluoride, arsenate); YcjU; β-phosphoglucomutase; PgmB
